TRAPPC3
Type: protein
Organism: Homo sapiens
Identifier: O43617
Protein name: Trafficking protein particle complex subunit 3

Targets:
1. TRAPPC3 is a component of TRAPP III complex, TRAPPC2 variant (complex). PMID 27066478
2. TRAPPC3 is a component of TRAPP III complex, TRAPPC2B variant (complex). PMID 27066478